# Peptic Ulcer Hemorrhage
Organism: Homo sapiens
Source: DisGeNet, disease

Members (2):
1. AGT, CYP2C9